# GbsR (YuaC) regulon

Organism: Bacillus clausii KSM-K16
Source: RegPrecise 3
Regulator type: Transcription factor
Regulation mode: repressor
Size: 2 genes in 1 operons
Method: comparative genomics reconstruction; positions are relative to the first gene's start codon

Regulated operons:
- gbsA-gbsB. Site: GTTTAATATATATTAAAC at -38 (score 5.3). Genes: gbsA (ABC0980): Betaine aldehyde dehydrogenase (EC 1.2.1.8); gbsB (ABC0979): Choline dehydrogenase.

Biological process: Glycine betaine synthesis
Effector: Choline
Regulator family: MarR
Regulator locus tag: ABC0981
Regulog: GbsR (YuaC) - Bacillales
